L-arginine degradation VII (arginase 3 pathway)

Organisms with evidence: Solanum lycopersicum, Saccharomyces cerevisiae, Homo sapiens, Agrobacterium tumefaciens, Arabidopsis thaliana, Bacillus subtilis, Clostridium sporogenes
Source: MetaCyc

Steps:
1. H2O + L-arginine <=> urea + L-ornithine (EC 3.5.3.1; ARGINASE-RXN)
   enzyme: arginase [Solanum lycopersicum], encoded by ARG2 (Q5UNS1), ARG1 (Q5UNS2)
   enzyme: arginase, gene not recorded; cofactors: Mn2+; inhibited by L-ornithine (competitive)
   enzyme: arginase [Saccharomyces cerevisiae], encoded by CAR1 (YPL111W); cofactors: Zn2+, Mn2+
   enzyme: arginase [Homo sapiens], encoded by ARG2 (P78540); cofactors: Mn2+; inhibited by L-citrulline (noncompetitive), L-norvaline (noncompetitive), L-valine (noncompetitive), L-isoleucine (noncompetitive), L-proline (noncompetitive), L-leucine (competitive), boric acid (noncompetitive); located in mitochondrion
   enzyme: arginase [Agrobacterium tumefaciens], encoded by arcA (Atu6018); activated by Mn2+ (allosteric), L-arginine; inhibited by L-ornithine (competitive), agmatine, putrescine
   enzyme: arginase [Homo sapiens], encoded by ARG1 (P05089); activated by L-ornithine (allosteric), Mn2+ (allosteric); inhibited by L-lysine (competitive), D-octopine (noncompetitive), L-canavanine (noncompetitive), L-arginino-succinate (noncompetitive), L-homoarginine (competitive); located in cytoplasm
   enzyme: arginase [Arabidopsis thaliana], encoded by arginase (At4g08900)
   enzyme: arginase [Bacillus subtilis], encoded by rocF
2. L-ornithine => L-proline + ammonium (EC 4.3.1.12; ORNITHINE-CYCLODEAMINASE-RXN)
   enzyme: ornithine cyclodeaminase [Agrobacterium tumefaciens], encoded by arcB (Atu6016); cofactors: NAD+; activated by L-arginine; located in cytosol
   enzyme: ornithine cyclodeaminase [Clostridium sporogenes], encoded by arcB (J7SH14); cofactors: NAD+; inhibited by oxygen, iodoacetate

Genes (7): ARG2, CAR1, arcA, ARG1, arginase, rocF, arcB

Identifier: ARG-GLU-PWY
Pathway class: L-arginine Degradation
Linked pathways: L-proline -> L-proline degradation I; urea -> urea degradation II
Expected taxonomic range: Pseudomonadota
